Pathway figure: Non-canonical functions of the RB protein in cancer
Paper: Non-canonical functions of the RB protein in cancer. Frederick A. Dick, et al. Nat Rev Cancer. 2018 Jul;18(7):442-451. PMC6693677, F1

Caption: a | An illustration of our definition of canonical RB function is presented. In this model, growth factors signal the expression and activation of D-type cyclins. Cyclin D-cyclin-dependent kinase 4 (CDK4) or CDK6 and cyclin E-CDK2 act to hyperphosphorylate RB. Members of the E2F family of transcription factors and their dimeric partners (DPs) are released to activate the expression of genes that advance the cell cycle. This signalling pathway can be blocked by CDK inhibitor 2A (CDKN2A)-mediated inhibition of cyclin D, which is associated with CDK activity, b | RB can escape CDK hyperphosphorylation when its RxL motif is bound by protein phosphatase 1 (PP1) or when the RxL motif is acetylated or methylated, collectively depicted as RxL motif inhibition. This prevents substrate recognition and ensures retention of RB function. c | RB and transcription factor E2F1 can interact through molecular contacts that are distinct from RB and other E2F family members. In this interaction, CDK hyperphosphorylation of RB is unable to disrupt E2F1 binding. Similarly, ultraviolet light or osmotic shock can activate p38 MAPK to phosphorylate RB. Once phosphorylated, this stimulates E2F1 binding, even when RB is hyperphosphorylated by CDKs. d | RB-E2F complexes can recruit chromatin-modifying enzymes such as enhancer of zeste homologue 2 (EZH2) to mediate patterns of methylation of histone H3 lysine 27 (H3K27me3) at promoters. RB is removed from these locations by CDK hyperphosphorylation at the onset of S phase, but histone tail modification patterns are preserved during DNA replication, enabling stable transmission of the epigenetic state to the next cell generation. In the ensuing G1 phase, RB is dephosphorylated by PP1A and RB-E2F recruitment of histone methyltransferase activity reinforces patterns of modification in the ensuing cell cycle.
